Caption: The putative IB/MTBE catabolic pathway in IB-utilizing Mycobacteriaceae. Isobutylene transformation (dashed box) in IB-utilizing Mycobacteriaceae merges with the well-characterized MTBE biodegradation pathway at the metabolite 2-methyl-1,2-propanediol. Figure adapted from Kottegoda et al. (6), Helbich et al. (5), and Lopes Ferreira et al. (7)
Paper: Aerobic catabolism of isobutylene by Mycolicibacterium sp. ELW1 requires inducible, plasmid-borne ibc genes. John B. Joyce, et al. Appl Environ Microbiol. 2026 May;92(5). PMC13188929, F1
Pathway figure: Putative IB/MTBE catabolic pathway in IB-utilizing Mycobacteriaceae
